Organism: Bos taurus
Type: enzyme
General function: Involved in protein binding

## Associated metabolites
Potassium

Protein: BTB/POZ domain-containing protein KCTD4 (gene KCTD4, UniProt A6H6X4, BMDBP02610)